KAT14 (CSRP2 binding protein)
Signalling relations curated in SPIKE. Organism: Homo sapiens.

Member of: ATAC-type  (complex); ATAC-(p/CAF) (complex)
Upstream: MYC activates (+) KAT14 by transcription regulation. MYC putative target genes [Zeller 2006, PMID 17093053]
Interacts with: MBIP (IP) [PMID 16189514]